TG
Organism: Homo sapiens
Identifier: P01266
Protein name: Thyroglobulin

Regulation collected from pathway and interaction resources:
LRP2 (Low-density lipoprotein receptor-related protein 2) inhibits TG [HPRD, KEGG, SPIKE, Wang; PMID 9492085, 16713569]
PAX8 (Paired box protein Pax-8) acts on TG [SPIKE; PMID 1508216, 9845675]
HHEX (Hematopoietically-expressed homeobox protein HHEX) acts on TG [SPIKE; PMID 10871399]
TPO (Thyroid peroxidase) activates TG [SIGNOR; PMID 23349248]
Signalling regulators without a cited paper, each inhibits TG: ACHE, IL1B [Wang]
Signalling regulators without a cited paper, each activates TG: TGFB1 [Wang]
TTF1 (Transcription termination factor 1) induces transcription of TG [ExTRI, KEGG; PMID 10499522, 10698164, 10807057, 10871399, 11046146, 11069301, 11149600, 11325833, 11463576, 15181011, 1555648, 16613988, 1732732, 1735431, 17671725, 17980011, 1811929, 18437010, 18852534, 19010321, 1922026, 21637535, 7592890, 7635972, 7828540, 7997232, 8813721, 8869595, 9396634, 9607786, 9845675]
PAX8 (Paired box protein Pax-8) activates (majority of sources) or inhibits TG [ARACNe-GTEx, DoRothEA-A, ExTRI, GEREDB, KEGG, NTNU.Curated, RegNetwork, SIGNOR, TFe, TRED, TRRUST, DoRothEA confidence A; PMID 10499522, 10698164, 10807057, 10871399, 11069301, 11145590, 11325833, 11453662, 11463576, 11786384, 1508216, 15718293, 16179407, 16613988, 17614769, 18437010, 19010321, 21833035, 7635972, 7737192, 8813721, 8869595, 9288908, 9396634, 9845675, 9882622]
NKX2-1 (Homeobox protein Nkx-2.1) induces transcription of TG [ExTRI, GEREDB, NTNU.Curated, Pavlidis2021; PMID 10499522, 10807057, 11149600, 11463576, 1448106, 15181011, 16179407, 16507635, 16627577, 1732732, 17980011, 21637535, 9845675]
FOXE1 (Forkhead box protein E1) induces transcription of TG [ExTRI, NTNU.Curated; PMID 11580993, 1732732, 23675434, 7818505, 7989366]
PPARG (Peroxisome proliferator-activated receptor gamma) represses transcription of TG [ExTRI, NTNU.Curated, TRRUST, DoRothEA confidence D; PMID 16179407, 17614769]
APEX1 (DNA repair nuclease/redox regulator APEX1) induces transcription of TG [ExTRI, SIGNOR; PMID 9813166]
AR (Androgen receptor) regulates transcription of TG [HTRIdb, JASPAR, ReMap, RegNetwork, TRED, DoRothEA confidence B; PMID 20610535]
CREB1 (Cyclic AMP-responsive element-binding protein 1) induces transcription of TG [ExTRI, KEGG, NTNU.Curated, RegNetwork, TRED, DoRothEA confidence A; PMID 10976922]
FOXP3 (Forkhead box protein P3) regulates transcription of TG [HTRIdb; PMID 20554955]
KCNIP3 (Calsenilin) induces transcription of TG [ExTRI, NTNU.Curated, TRRUST, DoRothEA confidence D; PMID 15181011]
RUNX2 (Runt-related transcription factor 2) induces transcription of TG [ExTRI, NTNU.Curated, ReMap, DoRothEA confidence D; PMID 20375239]
TCF4 (Transcription factor 4) induces transcription of TG [ExTRI, NTNU.Curated; PMID 1840650]
hsa-miR-122a;hsa-miR-122 targets the mRNA of TG [miRTarBase; PMID 36674813]
Small molecules without a cited paper, each acts on TG: 444795, 5743, 5755, 5865, 9444 [CancerDrugsDB]
Binding partners, no direction known: CREB3 [KEGG]; F2 [KEGG]; HSPA5 [BioGRID, HINT, HPRD; PMID 10049727, 11294872]; TG [HINT, HPRD; PMID 11294872, 32025030, 35013249]; TTF2 [KEGG]

Intercellular roles and location: extracellular, intracellular, ligand, secreted
SIGNOR pathways: Thyroid Hormone Metabolism; Thyroid cancer
NetPath pathways: Thyroid-stimulating hormone (TSH)